EC 1.14.14.25: cholesterol 24-hydroxylase (BRENDA) (part 2 of 2)
Reaction: cholesterol + [reduced NADPH-hemoprotein reductase] + O2 = (24S)-cholest-5-ene-3beta,24-diol + [oxidized NADPH-hemoprotein reductase] + H2O

Protein in Mus musculus: Cyp46a1 (Q9WVK8) [Russell 2000, Lund 1999]; studied in [Lund 2003, Luetjohann 2006, Kotti 2006, Ramirez 2008, Shafaati 2010, Martin 2008, Halford 2009]; C57BL/6J and 129S6/SvEv mice [Russell 2009]; C57/B6-J mice [Shafaati 2009]; APP23 mouse [Hudry 2010]; Cyp46a1 (Q9WVK8) (and R6/2 mutant mice) [Boussicault 2016]
Natural substrates and products in Mus musculus: cholesterol + [reduced NADPH-hemoprotein reductase] + H+ + O2 -> (24S)-24-hydroxycholesterol + [oxidized NADPH-hemoprotein reductase] + H2O (24-hydroxylation represents an important pathway by which cholesterol is secreted from the brain. The enzyme contributes little to overall bile acid synthesis but is important in the turnover of cholesterol in the brain) [Russell 2000]; cholesterol + [reduced NADPH-hemoprotein reductase] + H+ + O2 -> (24S)-24-hydroxycholesterol + [oxidized NADPH-hemoprotein reductase] + H2O (cholesterol 24-hydroxylase constitutes a major tissue-specific pathway for cholesterol turnover in the brain) [Lund 2003]; the enzyme is a mediator of cholesterol homeostasis in the brain [Lund 1999]; cholesterol + NADPH + O2 -> (24S)-hydroxycholesterol + NADP+ + H2O (the enzyme is important in cholesterol metabolism in the brain, cholesterol dynamics in the fetal and neonatal brain, overview; product: the product is able to travers the blood-brain barrier, while the substrate is not, transport, and excretion of (24S)-hydroxycholesterol, oxycholesterol transport mechanisms, overview) [Luetjohann 2006]; cholesterol + reduced adrenodoxin + O2 -> 24-hydroxycholesterol + oxidized adrenodoxin + H2O (enzyme deficiency leads to a suppression of the mevalonate pathway and a defect in learning) [Kotti 2006]; cholesterol + [reduced NADPH-hemoprotein reductase] + H+ + O2 -> (24S)-24-hydroxycholesterol + [oxidized NADPH-hemoprotein reductase] + H2O (the enzyme is required for learning and memory formation, mice deficient in CYP46A1 exhibit impaired learning and defective hippocampal long-term potentiation, overview) [Ramirez 2008]; cholesterol + [reduced NADPH-hemoprotein reductase] + O2 -> (24S)-cholest-5-ene-3beta,24-diol + [oxidized NADPH-hemoprotein reductase] + H2O [Boussicault 2016]
Substrates and products in Mus musculus: cholesterol + [reduced NADPH-hemoprotein reductase] + H+ + O2 -> (24S)-24-hydroxycholesterol + [oxidized NADPH-hemoprotein reductase] + H2O [Russell 2000, Lund 2003, Ramirez 2008, Russell 2009, Shafaati 2010, Hudry 2010, Halford 2009]; cholesterol + NADPH + O2 -> (24S)-hydroxycholesterol + NADP+ + H2O [Luetjohann 2006]; cholesterol + reduced adrenodoxin + O2 -> 24-hydroxycholesterol + oxidized adrenodoxin + H2O [Kotti 2006]
Cofactors in Mus musculus: NADPH [Russell 2000, Lund 2003, Luetjohann 2006, Kotti 2006, Ramirez 2008, Russell 2009, Shafaati 2010, Hudry 2010, Halford 2009, Boussicault 2016]; cytochrome P-450 [Lund 1999]; cytochrome P450 (a cytochrome P450 enzyme) [Ramirez 2008]; heme [Boussicault 2016]
Metals and ions in Mus musculus: Fe2+ (a cytochrome P450 enzyme) [Ramirez 2008]
Inhibitors (-) in Mus musculus: voriconazole (voriconazole-induced visual disturbances related to an interaction between the drug and retinal CYP46A1) [Shafaati 2010]; shRNA (knockdown) [Martin 2008]; siRNA (reduction of the cholesterol 24-hydroxylase, which results in lower levels of Trk phosphorylation) [Martin 2008]
Function in Mus musculus: malfunction (disruption of the cholesterol 24-hydroxylase gene causes an 50% decrease in cholesterol turnover, which is compensated for by an equal decrease in the rate of de novo cholesterol synthesis. Mice lacking cholesterol 24-hydroxylase show that whole-body fatty acid and cholesterol metabolism are normal. Profound learning disabilities in cholesterol 24-hydroxylase-deficient mice are often caused by gross anatomical defects in the subregions of the brain implicated in the behavior. A minimal concentration of 0.2 mM geranylgeraniol is required to restore LTP in hippocampal slices from knockout mice) [Russell 2009]; physiological function (the capacity to turn over cholesterol via the cholesterol 24-hydroxylase pathway may be acquired early during development of the central nervous system. The enzyme reduces the excretion of sterols from the brain but does not abolish this removal process) [Russell 2009]; physiological function (visual disturbances in CYP46A1 gene knockout mice) [Shafaati 2010]; physiological function (cholesterol 24-hydroxylase regulates TrkB activity in mature hippocampal neurons) [Martin 2008]; physiological function (overexpression of human CYP46A1 gene does not modify the expression of endogenous murine Cyp46A1 gene) [Hudry 2010]; physiological function (amyloid precursor protein expression and amyloid plaque deposition in the cortex and hippocampus of male and female Alzheimer's disease mice between the ages of 3 to 15 months are similar in the presence and absence of cholesterol 24-hydroxylase. Loss of one or both cholesterol 24-hydroxylase alleles increases longevity in Alzheimers disease mice. Cholesterol synthetic rates are reduced in animals lacking 24-hydroxylase, and this reduction is specific to cholesterol) [Halford 2009]; malfunction (knocking down CYP46A1 expression in the striatum, via an adeno-associated virus-mediated delivery of selective shCYP46A1, reproduced the Huntingtons disease phenotype, with spontaneous striatal neuron degeneration and motor deficits. CYP46A1 expression levels are reduced in Huntington's disease. In the R6/2 Huntington's disease mouse model, adeno-associated virus-mediated delivery of CYP46A1 into the striatum decreases neuronal atrophy, decreases the number, intensity level and size of expansion in huntingtin aggregates and improves motor deficits, as assessed by rotarod and clasping behavioural tests. Adeno-associated virus-CYP46A1 infection in R6/2 mice also restores levels of cholesterol and lanosterol and increases levels of desmosterol) [Boussicault 2016]
Function in Mus musculus: physiological function (cholesterol 24-hydroxylase is the neuronal-specific and rate-limiting enzyme for cholesterol conversion to 24S-hydroxycholesterol, regulation of cholesterol homeostasis by CYP46A1. In vitro, CYP46A1 restoration protects SThdhQ111 and Exp-HTT-expressing striatal neurons in culture from cell death) [Boussicault 2016]
Expression in Mus musculus: up-regulated (expression of the gene in the mouse embryo as early as day 11.5 and gradual increase in mRNA and protein in postnatal brain. Over a 14-day culture period, during which the neurons extend processes and form increasing numbers of synapses but do not divide, there is a gradual increase in cholesterol 24-hydroxylase mRNA and protein) [Russell 2009]; up-regulated (intraperitoneal injection of a high dose of valproate (700 mg/kg) results in a modest induction of the mRNA expression of CYP46A1 in the liver, and CYP46A1 in the brain. Intraperitoneal injection of trichostatin A to male mice results in dose dependent increases in the expression of brain and liver CYP46A1) [Shafaati 2009]; up-regulated (age-associated increase in TrkB activity correlates with a mild yet progressive loss of cholesterol, which, in turn, correlates with increased expression of the cholesterol catabolic enzyme cholesterol 24-hydroxylase. Increased expression of cholesterol-24-hydroxylase in the hippocampus of aged mice) [Martin 2008]
Localisation in Mus musculus: endoplasmic reticulum [Russell 2000, Lund 1999, Luetjohann 2006, Russell 2009]; endoplasmic reticulum (dendritic) [Ramirez 2008]; microsome [Ramirez 2008]
Source tissue in Mus musculus: brain [Russell 2000, Lund 2003, Luetjohann 2006, Kotti 2006, Ramirez 2008, Shafaati 2009, Halford 2009, Boussicault 2016]; brain (predominantly expressed in) [Lund 1999]; liver [Luetjohann 2006, Shafaati 2009]; neuron [Luetjohann 2006, Ramirez 2008, Martin 2008, Boussicault 2016]; hippocampus [Kotti 2006, Martin 2008, Halford 2009]; cerebellum (cerebellar interneurons and Purkinje cells) [Ramirez 2008]; cerebral cortex (pyramidal neurons) [Ramirez 2008]; dendritic cell [Ramirez 2008]; hippocampus (pyramidal neurons) [Ramirez 2008]; immunohistochemic analysis of enzyme distribution, overview [Ramirez 2008]; Purkinje cell (in the cerebellum) [Ramirez 2008]; retina (ganglion cells) [Ramirez 2008]; brain (is largely confined to the brain, neuron-specific expression) [Russell 2009]; hippocampus (high levels) [Russell 2009]; liver (small amounts, level is 100fold lower in the liver than in the brain) [Russell 2009]; the enzyme is absent from a cortical section from a cholesterol 24-hydroxylase knockout mouse [Russell 2009]; neuron (large pyramidal cells and their dendrites in cortical layers II, III, V, and VI. Is absent from nonpyramidal cells that compose layer IV) [Russell 2009]; testis (small amounts, mRNA does not appear to be translated into protein in the testis) [Russell 2009]; neural retina [Shafaati 2010]; embryo [Martin 2008]; N2a cell line [Hudry 2010]; R6/2 mice express exon 1 of the human mutant Huntingtons disease gene containing 160 CAG repeats, under control of the human HTT (IT15) promoter [Boussicault 2016]; striatum (Cyp46A1 mRNA and CYP46A1 protein levels are decreased in the striatum of the R6/2 Huntington's disease mouse model and in SThdhQ111 cell lines) [Boussicault 2016]
Variants in Mus musculus: construction of knockout mice, concentration and the pool of cholesterol in the CNS is unchanged compared with control animals, but synthesis is suppressed by about 25% in the CYP46a1-deficient mice, but not in those lacking 7a- or 27-hydroxylase activity, the concentrations of 24S-hydroxycholesterol in the brain and plasma decline to very low levels, the CNS in the mouse apparently responds appropriately to loss of this excretory pathway by suppressing endogenous synthesis by an amount exactly equal to the mass of cholesterol that would normally be excreted as 24S-hydroxycholesterol [Luetjohann 2006]; brains from mice lacking 24-hydroxylase excrete cholesterol more slowly, and the tissue compensates by suppressing the mevalonate pathway, this suppression causes a defect in learning, 24-hydroxylase knockout mice exhibit severe deficiencies in spatial, associative, and motor learning, and in hippocampal long-term potentiation, the effects of genetic elimination of 24-hydroxylase on long-term potentiation are reversed by a 20-min treatment with geranylgeraniol but not by cholesterol, phenotype, overview [Kotti 2006]; knocking down CYP46A1 expression in the striatum, via an adeno-associated virus-mediated delivery of selective shCYP46A1. Expression of shRNA sequence that inhibits CYP46A1 expression in vitro and in vivo, phenotype, overview. CYP46A1 restoration in the striatum improves the motor phenotype of R6/2 mice [Boussicault 2016]
Subunits in Mus musculus: x * 56821, calculation from nucleotide sequence [Russell 2000]
Molecular weight in Mus musculus: 56821 Da (x * 56821, calculation from nucleotide sequence) [Russell 2000]; 53000 Da (immunoblotting) [Russell 2009]
Cloning in Mus musculus: DNA sequence determination and analysis [Luetjohann 2006]; gene CYP46A1, expressionin CHO-K1 cells and HEK-293 cells [Ramirez 2008]; expressed in 293 cells [Russell 2009]; full ORF expression clone p46+ including the full cyp46A1 mouse open reading frame. Cyp46A1 overexpressed in 10 days in vitro hippocampal neurons [Martin 2008]; gene CYP46A1, CYP46A1 restoration protects from Exp-HTT-induced striatal dysfunctions in vitro. CYP46A1 restoration in the striatum improves the motor phenotype of R6/2 mice [Boussicault 2016]
Names used in Mus musculus: CYP46A1 [Luetjohann 2006, Ramirez 2008, Russell 2009, Shafaati 2009, Shafaati 2010, Martin 2008, Hudry 2010, Boussicault 2016]; cytochrome P450 cholesterol 24-hydroxylase [Shafaati 2009]; cholesterol 24S-hydroxylase [Shafaati 2010]; CYP46 [Halford 2009]

Protein in Rattus norvegicus: Wistar rats [He 2006, Bretillon 2007]; Sprague-Dawley rats [Cartagena 2008]; studied in [Russell 2009, Martin 2008, Smiljanic 2010]; Cyp46a1 (F7EN52) (gene CYP46A1) [Fourgeux 2014]
Natural substrates and products in Rattus norvegicus: cholesterol + reduced adrenodoxin + O2 -> 24-hydroxycholesterol + oxidized adrenodoxin + H2O [He 2006]; cholesterol + [reduced NADPH-hemoprotein reductase] + H+ + O2 -> (24S)-24-hydroxycholesterol + [oxidized NADPH-hemoprotein reductase] + H2O (the enzyme is important in cholesterol homeostasis in cerebral structures, CYP46A1 might be involved in retinal pathologies like age-related macular degeneration or glaucomas, overview) [Bretillon 2007]; cholesterol + [reduced NADPH-hemoprotein reductase] + H+ + O2 -> (24S)-24-hydroxycholesterol + [oxidized NADPH-hemoprotein reductase] + H2O (24-hydroxycholesterol induces, through the liver X receptor, activation of genes involved in cholesterol efflux, including the ATP-binding cassette transporter A1 and apolipoprotein E, overview) [Cartagena 2008]; cholesterol + [reduced NADPH-hemoprotein reductase] + O2 -> (24S)-cholest-5-ene-3beta,24-diol + [oxidized NADPH-hemoprotein reductase] + H2O [Fourgeux 2014]
Substrates and products in Rattus norvegicus: cholesterol + [reduced NADPH-hemoprotein reductase] + H+ + O2 -> (24S)-24-hydroxycholesterol + [oxidized NADPH-hemoprotein reductase] + H2O [Bretillon 2007, Cartagena 2008, Russell 2009]
Cofactors in Rattus norvegicus: NADPH [He 2006, Bretillon 2007, Cartagena 2008, Russell 2009, Fourgeux 2014]
Activators (+) in Rattus norvegicus: lovastatin (induces and activates the enzyme, acts neuroprotectively in hippocampus after kainate injury, overview) [He 2006]; cortical injury increases cholesterol 24S hydroxylase levels in the rat brain, overview [Cartagena 2008]
Inhibitors (-) in Rattus norvegicus: voriconazole (voriconazole decreases 24S-hydroxycholesterol levels in the retina. CYP46A1 expression is increased in the retina of voriconazole-treated rats. Intercellular adhesion molecule 1 (ICAM-1) and monocyte chemotactic protein 1 (MCP-1) show significant increases in the retina and vitreous body. Minocycline did not reverse the effects of voriconazole) [Fourgeux 2014]
Function in Rattus norvegicus: physiological function (cholesterol 24-hydroxylase regulates TrkB activity in mature hippocampal neurons) [Martin 2008]; physiological function (cholesterol 24S-hydroxylase converts cholesterol into 24S-hydroxycholesterol in neurons and participates in cholesterol homeostasis in the central nervous system, including the retina) [Fourgeux 2014]
Expression in Rattus norvegicus: up-regulated (ablation of the sensorimotor cortex induces an increase of Cyp46 immunoreactivity in the ipsilateral cortex in the brain) [Smiljanic 2010]; up-regulated (CYP46A1 expression is increased in the retina of voriconazole-treated rats) [Fourgeux 2014]
Localisation in Rattus norvegicus: microsome [Russell 2009]
Source tissue in Rattus norvegicus: hippocampus (after kainate lesions) [He 2006]; neuron (hippocampal) [He 2006]; immunohistochemic analysis of enzyme distribution [Bretillon 2007]; neuron (of the neural retina, specific expression of CYP46A1) [Bretillon 2007]; retina (specific high expression of CYP46A1 in the neural retina, low expression in the retinal pigment epithelium, no expression in the ciliary body) [Bretillon 2007]; brain (enzyme levels in healthy and injured brain, primary rat microglia, overview) [Cartagena 2008]; hippocampus [Cartagena 2008, Martin 2008]; neuron (primary hippocampal neurons) [Cartagena 2008]; brain [Russell 2009, Fourgeux 2014]; embryo [Martin 2008]; neuron [Martin 2008, Fourgeux 2014]; astrocyte [Smiljanic 2010]; brain (expression profile of Cyp46 in the brains of intact, sham-operated, and lesioned animals, overview. Ablation of the sensorimotor cortex induces increase of Cyp46 immunoreactivity in the ipsilateral cortex) [Smiljanic 2010]; glial cell [Smiljanic 2010]; neuron (expression in cell bodies, dendrites, and axons) [Smiljanic 2010]; central nervous system [Fourgeux 2014]; retina [Fourgeux 2014]
Cloning in Rattus norvegicus: gene CYP46A1, quantitative expression analysis [Fourgeux 2014]
Names used in Rattus norvegicus: cholesterol 24S hydroxylase [Cartagena 2008]; CYP46 [Cartagena 2008, Smiljanic 2010]; CYP46A1 [Russell 2009, Martin 2008, Fourgeux 2014]; cholesterol 24-hydroxylase [Smiljanic 2010]; cholesterol 24S-hydroxylase [Fourgeux 2014]; cholesterol-24S-hydroxylase [Fourgeux 2014]

Protein in Bos taurus: calf [Bretillon 2007]; studied in [Russell 2009]
Natural substrates and products in Bos taurus: cholesterol + [reduced NADPH-hemoprotein reductase] + H+ + O2 -> (24S)-24-hydroxycholesterol + [oxidized NADPH-hemoprotein reductase] + H2O (the enzyme is important in cholesterol homeostasis in cerebral structures, CYP46A1 might be involved in retinal pathologies like age-related macular degeneration or glaucomas, overview) [Bretillon 2007]
Substrates and products in Bos taurus: cholesterol + [reduced NADPH-hemoprotein reductase] + H+ + O2 -> (24S)-24-hydroxycholesterol + [oxidized NADPH-hemoprotein reductase] + H2O [Bretillon 2007, Russell 2009]
Cofactors in Bos taurus: NADPH [Bretillon 2007, Russell 2009]
Localisation in Bos taurus: microsome [Russell 2009]
Source tissue in Bos taurus: immunohistochemic analysis of enzyme distribution [Bretillon 2007]; neuron (of the neural retina, specific expression of CYP46A1) [Bretillon 2007]; retina (specific high expression of CYP46A1 in the neural retina, low expression in the retinal pigment epithelium, no expression in the ciliary body) [Bretillon 2007]; brain [Russell 2009]
Names used in Bos taurus: CYP46A1 [Russell 2009]

Protein in Sus scrofa: studied in [Luetjohann 2006]
Natural substrates and products in Sus scrofa: cholesterol + NADPH + O2 -> (24S)-hydroxycholesterol + NADP+ + H2O (the enzyme is important in cholesterol metabolism in the brain, overview; product: the product is able to travers the blood-brain barrier, while the substrate is not, transport, and excretion of (24S)-hydroxycholesterol, oxycholesterol transport mechanisms, overview) [Luetjohann 2006]
Substrates and products in Sus scrofa: cholesterol + NADPH + O2 -> (24S)-hydroxycholesterol + NADP+ + H2O [Luetjohann 2006]
Cofactors in Sus scrofa: NADPH [Luetjohann 2006]
Localisation in Sus scrofa: microsome (of brain) [Luetjohann 2006]; mitochondrion (of liver) [Luetjohann 2006]
Source tissue in Sus scrofa: brain (low activity) [Luetjohann 2006]; liver [Luetjohann 2006]; neuron [Luetjohann 2006]
Names used in Sus scrofa: CYP46A1 [Luetjohann 2006]

Protein in Equus caballus: studied in [Russell 2009]
Substrates and products in Equus caballus: cholesterol + [reduced NADPH-hemoprotein reductase] + H+ + O2 -> (24S)-24-hydroxycholesterol + [oxidized NADPH-hemoprotein reductase] + H2O [Russell 2009]
Cofactors in Equus caballus: NADPH [Russell 2009]
Source tissue in Equus caballus: brain [Russell 2009]
Names used in Equus caballus: CYP46A1 [Russell 2009]

Protein in Cavia porcellus / Oryctolagus cuniculus: studied in [Russell 2009]
Substrates and products in Cavia porcellus / Oryctolagus cuniculus: cholesterol + [reduced NADPH-hemoprotein reductase] + H+ + O2 -> (24S)-24-hydroxycholesterol + [oxidized NADPH-hemoprotein reductase] + H2O [Russell 2009]
Cofactors in Cavia porcellus / Oryctolagus cuniculus: NADPH [Russell 2009]
Names used in Cavia porcellus / Oryctolagus cuniculus: CYP46A1 [Russell 2009]

Protein in Rattus norvegicus Wistar: studied in [Smiljanic 2010]; Cyp46a1 (F7EN52) (gene CYP46A1) [Fourgeux 2014]
Natural substrates and products in Rattus norvegicus Wistar: cholesterol + [reduced NADPH-hemoprotein reductase] + O2 -> (24S)-cholest-5-ene-3beta,24-diol + [oxidized NADPH-hemoprotein reductase] + H2O [Fourgeux 2014]

Protein in Canis lupus familiaris / Gallus gallus / Macaca mulatta / Ornithorhynchus anatinus / Pan troglodytes: studied in [Russell 2009]
Names used in Canis lupus familiaris / Gallus gallus / Macaca mulatta / Ornithorhynchus anatinus / Pan troglodytes: CYP46A1 [Russell 2009]

Protein in Danio rerio: A5WWJ0 [Russell 2009]
Names used in Danio rerio: CYP46A1 [Russell 2009]

Protein in Equus sp.: zebra [Russell 2009]
Names used in Equus sp.: CYP46A1 [Russell 2009]

Protein in Xenopus laevis: cyp46a1.2.L (Q7SYY2) [Russell 2009]
Names used in Xenopus laevis: CYP46A1 [Russell 2009]

Protein in Mus musculus APP23: APP23 mouse [Hudry 2010]
Substrates and products in Mus musculus APP23: cholesterol + [reduced NADPH-hemoprotein reductase] + H+ + O2 -> (24S)-24-hydroxycholesterol + [oxidized NADPH-hemoprotein reductase] + H2O [Hudry 2010]

Protein in Mus musculus C57BL/6: Cyp46a1 (Q9WVK8) (and R6/2 mutant mice) [Boussicault 2016]
Natural substrates and products in Mus musculus C57BL/6: cholesterol + [reduced NADPH-hemoprotein reductase] + O2 -> (24S)-cholest-5-ene-3beta,24-diol + [oxidized NADPH-hemoprotein reductase] + H2O [Boussicault 2016]

Protein in Mus musculus C57B6-J: C57/B6-J mice [Shafaati 2009]

References:
[Russell 2000] Russell, D.W. Oxysterol biosynthetic enzymes (2000), Biochim. Biophys. Acta, 1529, 126-135.
[Lund 2003] Lund, E.G.; Xie, C.; Kotti, T.; Turley, S.D.; Dietschy, J.M.; Russell, D.W. Knockout of the cholesterol 24-hydroxylase gene in mice reveals a brain-specific mechanism of cholesterol turnover (2003), J. Biol. Chem., 278, 22980-22988.
[Lund 1999] Lund, E.G.; Guileyardo, J.M.; Russell, D.W. cDNA cloning of cholesterol 24-hydroxylase, a mediator of cholesterol homeostasis in the brain (1999), Proc. Natl. Acad. Sci. USA, 96, 7238-7243.
[Luetjohann 2006] Luetjohann, D. Cholesterol metabolism in the brain: importance of 24S-hydroxylation (2006), Acta Neurol. Scand., 114 (Suppl. 185), 33-42.
[He 2006] He, X.; Jenner, A.M.; Ong, W.Y.; Farooqui, A.A.; Patel, S.C. Lovastatin modulates increased cholesterol and oxysterol levels and has a neuroprotective effect on rat hippocampal neurons after kainate injury (2006), J. Neuropathol. Exp. Neurol., 65, 652-663.
[Kotti 2006] Kotti, T.J.; Ramirez, D.M.; Pfeiffer, B.E.; Huber, K.M.; Russell, D.W. Brain cholesterol turnover required for geranylgeraniol production and learning in mice (2006), Proc. Natl. Acad. Sci. USA, 103, 3869-3874.
[Bretillon 2007] Bretillon, L.; Diczfalusy, U.; Bjoerkhem, I.; Maire, M.A.; Martine, L.; Joffre, C.; Acar, N.; Bron, A.; Creuzot-Garcher, C. Cholesterol-24S-hydroxylase (CYP46A1) is specifically expressed in neurons of the neural retina (2007), Curr. Eye Res., 32, 361-366.
[Ramirez 2008] Ramirez, D.M.; Andersson, S.; Russell, D.W. Neuronal expression and subcellular localization of cholesterol 24-hydroxylase in the mouse brain (2008), J. Comp. Neurol., 507, 1676-1693.
[Cartagena 2008] Cartagena, C.M.; Ahmed, F.; Burns, M.P.; Pajoohesh-Ganji, A.; Pak, D.T.; Faden, A.I.; Rebeck, G.W. Cortical injury increases cholesterol 24S hydroxylase (Cyp46) levels in the rat brain (2008), J. Neurotrauma, 25, 1087-1098.
[Russell 2009] Russell, D.W.; Halford, R.W.; Ramirez, D.M.; Shah, R.; Kotti, T. Cholesterol 24-hydroxylase: an enzyme of cholesterol turnover in the brain (2009), Annu. Rev. Biochem., 78, 1017-1040.
[Shafaati 2009] Shafaati, M.; O'Driscoll, R.; Bjoerkhem, I.; Meaney, S. Transcriptional regulation of cholesterol 24-hydroxylase by histone deacetylase inhibitors (2009), Biochem. Biophys. Res. Commun., 378, 689-694.
[Shafaati 2010] Shafaati, M.; Mast, N.; Beck, O.; Nayef, R.; Heo, G.Y.; Bjoerkhem-Bergman, L.; Lutjohann, D.; Bjoerkhem, I.; Pikuleva, I.A. The antifungal drug voriconazole is an efficient inhibitor of brain cholesterol 24S-hydroxylase (CYP46A1) in vitro and in vivo (2010), J. Lipid Res., 51, 318-323.
[Martin 2008] Martin, M.G.; Perga, S.; Trovo, L.; Rasola, A.; Holm, P.; Rantamaeki, T.; Harkany, T.; Castren, E.; Chiara, F.; Dotti, C.G. Cholesterol loss enhances TrkB signaling in hippocampal neurons aging in vitro (2008), Mol. Biol. Cell, 19, 2101-2112.
[Hudry 2010] Hudry, E.; Van Dam, D.; Kulik, W.; De Deyn, P.P.; Stet, F.S.; Ahouansou, O.; Benraiss, A.; Delacourte, A.; Bougneres, P.; Aubourg, P.; Cartier, N. Adeno-associated Virus gene therapy with cholesterol 24-hydroxylase reduces the amyloid pathology before or after the onset of amyloid plaques in mouse models of Alzheimers disease (2010), Mol. Ther., 18, 44-53.
[Halford 2009] Halford, R.W.; Russell, D.W. Reduction of cholesterol synthesis in the mouse brain does not affect amyloid formation in Alzheimers disease, but does extend lifespan (2009), Proc. Natl. Acad. Sci. USA, 106, 3502-3506.
[Smiljanic 2010] Smiljanic, K.; Lavrnja, I.; Mladenovic Djordjevic, A.; Ruzdijic, S.; Stojiljkovic, M.; Pekovic, S.; Kanazir, S. Brain injury induces cholesterol 24-hydroxylase (Cyp46) expression in glial cells in a time-dependent manner (2010), Histochem. Cell Biol., 134, 159-169.
[Fourgeux 2014] Fourgeux, C.; Martine, L.; Acar, N.; Bron, A.M.; Creuzot-Garcher, C.P.; Bretillon, L. In vivo consequences of cholesterol-24S-hydroxylase (CYP46A1) inhibition by voriconazole on cholesterol homeostasis and function in the rat retina (2014), Biochem. Biophys. Res. Commun., 446, 775-781.
[Boussicault 2016] Boussicault, L.; Alves, S.; Lamaziere, A.; Planques, A.; Heck, N.; Moumne, L.; Despres, G.; Bolte, S.; Hu, A.; Pages, C.; Galvan, L.; Piguet, F.; Aubourg, P.; Cartier, N.; Caboche, J.; Betuing, S. CYP46A1, the rate-limiting enzyme for cholesterol degradation, is neuroprotective in Huntingtons disease (2016), Brain, 139, 953-970.